Curated chemical-gene interactions, Comparative Toxicogenomics Database
Organism: Danio rerio

Interactions in context:
- [monoethyl phthalate co-treated with the compound co-treated with mono-benzyl phthalate co-treated with mono-(2-ethylhexyl)phthalate co-treated with monoisononylphthalate co-treated with Triclosan co-treated with perfluorohexanesulfonic acid co-treated with perfluorooctanoic acid co-treated with perfluorooctane sulfonic acid] results in increased expression of FABP4A mRNA (PMID 31470313)

Effects on cell and tissue processes:
- [monoethyl phthalate co-treated with the compound co-treated with mono-benzyl phthalate co-treated with mono-(2-ethylhexyl)phthalate co-treated with monoisononylphthalate co-treated with Triclosan co-treated with perfluorohexanesulfonic acid co-treated with perfluorooctanoic acid co-treated with perfluorooctane sulfonic acid] results in increased fat cell proliferation, in Embryo, Nonmammalian, Intra-Abdominal Fat (PMID 31470313)
- [monoethyl phthalate co-treated with the compound co-treated with mono-benzyl phthalate co-treated with mono-(2-ethylhexyl)phthalate co-treated with monoisononylphthalate co-treated with Triclosan co-treated with perfluorohexanesulfonic acid co-treated with perfluorooctanoic acid co-treated with perfluorooctane sulfonic acid] results in decreased metabolic process, in Embryo, Nonmammalian (PMID 31470313)

Compound: monobutyl phthalate (MeSH C028577)
